A KEGG ortholog group

Diseases
  Usher syndrome (H00779)
  Febrile seizures (H00783)

Functional classification
  KEGG Orthology (KO) > Brite Hierarchies > Protein families: metabolism > Peptidases and inhibitors
  KEGG Orthology (KO) > Brite Hierarchies > Protein families: signaling and cellular processes > Cilium and associated proteins
  KEGG Orthology (KO) > Brite Hierarchies > Protein families: signaling and cellular processes > Exosome
  KEGG Orthology (KO) > Brite Hierarchies > Protein families: signaling and cellular processes > G protein-coupled receptors
  Peptidases and inhibitors > Mixed peptidases > Family P2
  Cilium and associated proteins > Primary cilia and associated proteins > USH complex and associated proteins
  Exosome > Exosomal proteins > Exosomal proteins of other body fluids (saliva and urine)
  G protein-coupled receptors > Adhesion receptor family > Others

The ortholog described above: adhesion G-protein coupled receptor V1
KEGG ortholog K18263
Symbol: ADGRV1, GPR98, USH2C

Genes in model organisms
  Homo sapiens (human): ADGRV1
  Mus musculus (house mouse): Adgrv1
  Rattus norvegicus (rat): Adgrv1
  Danio rerio (zebrafish): adgrv1

Cross-references
  TC: 2.A.19.3.6

References
  Nikkila H et al. Sequence similarities between a novel putative G protein-coupled receptor and Na+/Ca2+ exchangers define a cation binding domain. Mol Endocrinol 14:1351-64 (2000) doi:10.1210/mend.14.9.0511
